Protein: MYH2 (myosin heavy chain 2)
Organism: Homo sapiens
Source: PhosphoSitePlus regulatory sites
Protein type: Motility/polarity/chemotaxis; Motor
UniProt: Q9UKX2

Modified sites with a known effect (6):
- K35 acetylation: QNRPFDAkTSVFVAE | function: protein conformation | note: in the presence of RYR1 mutations, myopathy MyH7 sites are added, and MYH2 sitesa are missing, ATP turnover time was significantly decreased | PMID 37602753
- K663 acetylation: LFRENLNkLMTNLRS | domain Myosin_head | function: protein conformation | note: in the presence of RYR1 mutations, myopathy MyH7 sites are added, and MYH2 sitesa are missing, ATP turnover time was significantly decreased | PMID 37602753
- K763 acetylation: DIDHTQYkFGHTKVF | domain Myosin_head | function: protein conformation | note: in the presence of RYR1 mutations, myopathy MyH7 sites are added, and MYH2 sitesa are missing, ATP turnover time was significantly decreased | PMID 37602753
- K1171 acetylation: SAQIEMNkKREAEFQ | domain Myosin_tail_1 | function: protein conformation | note: in the presence of RYR1 mutations, myopathy MyH7 sites are added, and MYH2 sitesa are missing, ATP turnover time was significantly decreased | PMID 37602753
- K1360 acetylation: YEEEQESkAELQRAL | function: protein conformation | note: in the presence of RYR1 mutations, myopathy MyH7 sites are added, and MYH2 sitesa are missing, ATP turnover time was significantly decreased | PMID 37602753
- K1733 acetylation: NTSLINTkKKLETDI | domain Myosin_tail_1 | function: protein conformation | note: in the presence of RYR1 mutations, myopathy MyH7 sites are added, and MYH2 sitesa are missing, ATP turnover time was significantly decreased | PMID 37602753
